Lipoteichoic acid biosynthesis in Lacticaseibacillus casei BL23
Subsystem of Koduru2022 - Lactobacillus casei BL23 (BioModels MODEL2210190002), a genome-scale metabolic model of Lacticaseibacillus casei BL23. It holds 4 reactions and 11 genes.

- 0.01 dag_LCA + 2 UDPglucose → 0.01 dgdag_LCA + 2 H+ + 2 UDP in the cytoplasm. 1,2-diacylglycerol 3-glucosyltransferase (LPL specific) (EC 2.4.1.157), encoded by COBRAProtein8 [LCABL_RS04565] and COBRAProtein9 [LCABL_RS04570].
- 0.01 dgdag_LCA + 0.25 pg_LCA → 0.01 LTA_LCA + 0.25 dag_LCA in the cytoplasm. Lipoteichoic acid synthase (LPL specific) (EC 2.7.8.20), encoded by COBRAProtein19 [LCABL_RS06315] or COBRAProtein18 [LCABL_RS04595].
- 0.01 LTA_LCA + 25 D-Alanine + 25 ATP → 0.01 LTAala_LCA + 25 ADP + 25 Phosphate in the cytoplasm. D-Alanine lipoteichoic acid ligase (EC 6.3.2.16), encoded by (COBRAProtein160 [LCABL_RS04220] and COBRAProtein161 [LCABL_RS04225] and COBRAProtein162 [LCABL_RS04230] and COBRAProtein163 [LCABL_RS04235] and COBRAProtein159 [LCABL_RS04215]) or (COBRAProtein160 [LCABL_RS04220] and COBRAProtein161 [LCABL_RS04225] and COBRAProtein163 [LCABL_RS04235] and COBRAProtein159 [LCABL_RS04215]).
- 0.01 LTA_LCA + 25 UDPglucose → 0.01 LTAglc_LCA + 25 H+ + 25 UDP in the cytoplasm. Glucose lipoteichoic acid ligase, encoded by COBRAProtein277 [LCABL_RS04955] or COBRAProtein276 [LCABL_RS04950].

Genes: COBRAProtein8, COBRAProtein9, COBRAProtein19, COBRAProtein18, COBRAProtein160, COBRAProtein161, COBRAProtein162, COBRAProtein163, COBRAProtein159, COBRAProtein277, COBRAProtein276